# Corynantheal <=> Cinchonidinone
KEGG reaction R08564

Equation
Corynantheal <=> Cinchonidinone

Compounds
* Corynantheal (C16735, C19H22N2O)
* Cinchonidinone (C16846, C19H20N2O)

Substrate-product pairs
* Corynantheal / Cinchonidinone (RC02144)

Comment
* unclear reaction
* multi-step reaction
* incomplete reaction
